Possible Homo sapiens genes, matched automatically to the figure's text: APC, CD4, ASAH2, GPX4

Caption: Various regulated cell death mechanisms—ferroptosis (1), cuproptosis (2), and necroptosis (3)—influence the tumor microenvironment (TME) by shaping immune cell populations and modulating tumor progression. 1) Ferroptosis, characterized by iron-dependent lipid peroxidation and requiring GPX4 for protection, triggers the release of danger-associated molecular patterns (DAMPs). These signals promote dendritic cell (DC) maturation, enhance antigen presentation, and support cytotoxic T lymphocyte (CTL) responses while also affecting macrophage polarization (M1 vs. M2). 2) Cuproptosis, a copper-induced cell death mechanism dependent on ASAH2, can activate the cGAS–STING pathway and stimulate the production of pro-inflammatory cytokines (e.g., IFN-γ, IL-2). This may boost natural killer (NK) cell and T-cell activity but can also recruit immunosuppressive cells (e.g., regulatory T cells [Tregs], myeloid-derived suppressor cells [MDSCs]) and promote a tolerogenic TME under certain conditions. 3) Necroptosis, driven by the RIPK1/RIPK3/MLKL signaling axis, results in cell membrane rupture and additional DAMP release. While this can elicit strong innate and adaptive immune responses—such as NK cell activation and T-cell priming—it may also foster chronic inflammation that supports tumor growth. These distinct death pathways collectively reshape the TME and influence therapeutic outcomes, including responses to immunotherapy. The figure is created with BioRender
Paper: Precision nanomedicine: navigating the tumor microenvironment for enhanced cancer immunotherapy and targeted drug delivery. Hussein Sabit, et al. Mol Cancer. 2025;24(NA). PMC12131435, F1
Pathway figure: Various regulated cell death mechanisms—ferroptosis (1), cuproptosis (2), and necroptosis (3)—influence the tumor microenvironment (TME) by shaping immune cell populations and modulating tumor progression
